RSM25 (SGD:S000001355)
GO-CAM causal activity model. Organism: Saccharomyces cerevisiae S288C.

Annotated activities:
- RSM25 acts in mitochondrial translation [curator inference: PMID 11278769]
- RSM25 has structural constituent of ribosome [direct assay: PMID 11278769]
Other statements:
- RSM25 (located in mitochondrion) [high throughput direct assay: PMID 24769239]
- RSM25 (part of mitochondrial small ribosomal subunit) [direct assay: PMID 11278769]